phosphate-ester-of-dihydrofuran (cpd24811) in ModelSEED biochemistry

formula C6H6O8P, charge -3, mass 240.0; SMILES O=C([O-])C1(O)CC(COP(=O)([O-])[O-])=CO1; InChIKey OZYUFALRCYKFGC-UHFFFAOYSA-K

MetaCyc CPD-7637

Formed in:
- methanofuran biosynththesis intermediate MF3 => phosphate-ester-of-dihydrofuran (rxn24621)
Consumed in:
- phosphate-ester-of-dihydrofuran => H2O + 2,4-substituted-furan phosphate (rxn24622)